PYGL (Homo sapiens): relations recorded in HumanCyc
Pathway Commons derived these pairs by rule from the database's reactions. Any PMIDs belong to those reactions, and may not test the pair.

PYGL catalyses a step that follows the step catalysed by AGL [PMID 2961257, 9536091]; DNM1 [PMID 9536091]; DNM1L [PMID 9536091]; DNM2 [PMID 9536091]; DNM3 [PMID 9536091]; LHPP [PMID 656444, 2667896, 4130389, 6022858, 9536091, 10949035 and 3 more]; LSG1 [PMID 9536091]; MTG1 [PMID 9536091]; NAXD [PMID 9536091, 21994945]; NOCT [PMID 9536091, 31147539]; NTPCR [PMID 9536091, 17291528]; PPA1 [PMID 656444, 2667896, 3346228, 4130389, 6022858, 9536091 and 6 more]; PPA2 [PMID 9536091]; PRUNE1 [PMID 9536091].
PYGL catalyses a step that precedes the step catalysed by AGL [PMID 2961257, 9536091]; GDPGP1 [PMID 9536091, 21507950]; PGM2L1 [PMID 9536091]; UGP2 [PMID 2667896, 3346228, 5348606, 5427280, 8631325, 9119383 and 2 more].
PYGL controls production of alpha-D-Glcp-(1->4)-alpha-D-Glcp-(1->4)-alpha-D-Glcp-(1->4)-D-Glcp.